Signalling family: CD200 signalling
Organism: Mus musculus
Source: CellChatDB v2

Ligand -> receptor pairs (+ joins subunits):
- Cd200 -> Cd200r1 (cell-cell contact; PMID 15187158)
- Cd200 -> Cd200r2 (cell-cell contact; KEGG: mmu04514)
- Cd200 -> Cd200r3 (cell-cell contact; PMID 22020332)
- Cd200 -> Cd200r4 (cell-cell contact; KEGG: mmu04514)
- Cd200 -> Cd200r1l (cell-cell contact; PMID 22020332)

Ligand-side genes: Cd200 (OX-2 membrane glycoprotein)
Receptor genes: Cd200r1 (Cell surface glycoprotein CD200 receptor 1); Cd200r1l (Cell surface glycoprotein CD200 receptor 2); Cd200r2; Cd200r3 (Cell surface glycoprotein CD200 receptor 3); Cd200r4 (Cell surface glycoprotein CD200 receptor 4)